Category: Synovium
Organism: Homo sapiens
Source: UniProt tissue, tissue

Members (4):
1. ADAMTS7, CLEC5A, COMP, GSTZ1